meiotic nuclear division protein 1
KEGG ortholog K29254
Symbol: MND1

Genes in model organisms
  Arabidopsis thaliana (thale cress): ATMND1
